Glycolate biosynthesis in Photorhabdus laumondii subsp. laumondii (strain DSM 15139 / CIP 105565 / TT01) (Photorhabdus luminescens subsp. laumondii)

Class: Organic acid metabolism

Sub-pathway: glycolate from 2-phosphoglycolate
Step 1 of 1: Phosphoglycolate phosphatase, gene plu0085, UniProt Q7NA60, EC 3.1.3.18
  2-phosphoglycolate + H2O = glycolate + phosphate [RHEA:14369]
  Cofactors: Mg(2+), chloride
  Function: Specifically catalyzes the dephosphorylation of 2-phosphoglycolate. Is involved in the dissimilation of the intracellular 2-phosphoglycolate formed during the DNA repair of 3'-phosphoglycolate ends, a major class of DNA lesions induced by oxidative stress.
  Evidence for the pathway: by sequence model
